Mir297-1 (MGI:MGI:3619319)
Organism: Mus musculus
Type: Gene Ontology causal activity model

Annotated activities:
- Mir297-1 acts causally upstream of or within cellular response to estrogen stimulus [direct assay: PMID 18791161]